E3 ubiquitin ligase: FBXL19 (F-box and leucine rich repeat protein 19)
Species: Homo sapiens
Database: UbiBrowser, known E3 ligase substrates
Description: E3 family: F-box

Substrates (5):
- RAC1 (Rac family small GTPase 1): PMID 24658274
- RHOA (ras homolog family member A): PMID 24658274
- CDC42 (cell division cycle 42): Further, we demonstrate that FBXL19 targets small GTPase Cdc42 for its ubiquitination and degradation, whereas this effect is reversed by inhibition of CBP, suggesting that CBP increases the effect of SCF FBXL19 E3 ligase through acetylation and stabilization of FBXL19; PMID 29522376
- IL33R (interleukin 33 receptor): PMID 24658274
- NKX2-1 (NK2 homeobox 1): Overexpression of ubiquitin E3 ligase subunit FBXL19 increased TTF1 ubiquitination and degradation in FTC133 cells, but it had no effect on TTF1 levels in Htori3 cells; PMID 31238008
